Variant: HSPG2 mutation
KEGG variant 3339v1, Homo sapiens
Type: Loss of function
Gene: HSPG2  basement membrane-specific heparan sulfate proteoglycan core protein isoform b precursor

## Variations
- mutations; OmimVar: 142461

## Networks
- Cytoskeleton in muscle cells (nt06539)
- IgSF CAM signaling (nt06546)

## Diseases
- Schwartz-Jampel syndrome (H01777)
- Dyssegmental dysplasia (H02155)

## References
- Nicole S et al. Perlecan, the major proteoglycan of basement membranes, is altered in patients with Schwartz-Jampel syndrome (chondrodystrophic myotonia). Nat Genet 26:480-3 (2000) PMID:11101850
